Air Pollutants (part 44 of 49)
Mus musculus, Comparative Toxicogenomics Database, MeSH D000393

- [Air Pollutants results in increased abundance of Particulate Matter] which results in increased expression of TNFSF15 mRNA (PMID 36008994)
- [Air Pollutants results in increased abundance of Ozone] which results in increased expression of TNFSF18 mRNA (PMID 27106289)
- [Air Pollutants results in increased abundance of [Carbon Monoxide co-treated with Nitrogen Oxides co-treated with Sulfur Dioxide]] which results in increased expression of TNFSF4 mRNA (PMID 29621558)
- [Air Pollutants results in increased abundance of Particulate Matter] which results in increased expression of TNFSF4 mRNA (PMID 29621558)
- [Air Pollutants results in increased abundance of [Ozone co-treated with Soot]] which results in increased expression of TNFSF9 mRNA (PMID 34911549)
- [Air Pollutants results in increased abundance of [Ozone co-treated with Soot]] which results in decreased expression of TNFSFM13 mRNA (PMID 34911549)
- [Air Pollutants results in increased abundance of Ozone] which results in decreased expression of TNFSFM13 mRNA (PMID 34911549)
- [Air Pollutants results in increased abundance of [Ozone co-treated with Soot]] which results in decreased expression of TNIK mRNA (PMID 34911549)
- [Air Pollutants results in increased abundance of Particulate Matter] which results in decreased expression of TNIK mRNA (PMID 29883952)
- [Air Pollutants results in increased abundance of [Ozone co-treated with Soot]] which results in decreased expression of TNIP2 mRNA (PMID 34911549)
- [Air Pollutants results in increased abundance of [Ozone co-treated with Soot]] which results in increased expression of TNIP3 mRNA (PMID 34911549)
- [Air Pollutants results in increased abundance of Ozone] which results in increased expression of TNIP3 mRNA (PMID 27106289, 34911549)
- [Air Pollutants results in increased abundance of Particulate Matter] which results in increased expression of TNK2 mRNA (PMID 32579111)
- [Air Pollutants results in increased abundance of Particulate Matter] which results in increased expression of TNKS1BP1 mRNA (PMID 32579111)
- [Air Pollutants results in increased abundance of [Ozone co-treated with Soot]] which results in increased expression of TNN mRNA (PMID 34911549)
- [Air Pollutants results in increased abundance of Ozone] which results in decreased expression of TNNC1 mRNA (PMID 34911549)
- [Air Pollutants results in increased abundance of Particulate Matter] which results in decreased expression of TNNC1 mRNA (PMID 34416640)
- [Air Pollutants results in increased abundance of Particulate Matter] which results in decreased expression of TNNC2 mRNA (PMID 32579111)
- [Air Pollutants results in increased abundance of Particulate Matter] which results in increased expression of TNNC2 mRNA (PMID 32780721)
- [Air Pollutants results in increased abundance of Particulate Matter] which results in increased expression of TNNI2 mRNA (PMID 32780721)
- [Air Pollutants results in increased abundance of Ozone] which results in decreased expression of TNNI3 mRNA (PMID 34911549)
- [Air Pollutants results in increased abundance of Ozone] which results in decreased expression of TNNI3K mRNA (PMID 27106289)
- [Air Pollutants results in increased abundance of Ozone] which results in decreased expression of TNNT2 mRNA (PMID 34911549)
- [Air Pollutants results in increased abundance of Particulate Matter] which results in increased expression of TNNT2 mRNA (PMID 32780721)
- [Air Pollutants results in increased abundance of Particulate Matter] which results in increased expression of TNNT3 mRNA (PMID 32780721)
- [Air Pollutants results in increased abundance of Particulate Matter] which results in increased expression of TNP1 mRNA (PMID 29883952)
- [Air Pollutants results in increased abundance of [Ozone co-treated with Soot]] which results in decreased expression of TNR mRNA (PMID 34911549)
- [Air Pollutants results in increased abundance of Ozone] which results in decreased expression of TNR mRNA (PMID 34911549)
- [Air Pollutants results in increased abundance of Particulate Matter] which results in increased expression of TNRC18 mRNA (PMID 32579111)
- [Air Pollutants results in increased abundance of Ozone] which results in decreased expression of TNRC6A mRNA (PMID 34911549)
- [Air Pollutants results in increased abundance of Particulate Matter] which results in increased expression of TNRC6A mRNA (PMID 32579111)
- [Air Pollutants results in increased abundance of [Ozone co-treated with Soot]] which results in decreased expression of TNRC6B mRNA (PMID 34911549)
- [Air Pollutants results in increased abundance of Ozone] which results in decreased expression of TNRC6B mRNA (PMID 34911549)
- [Air Pollutants results in increased abundance of Particulate Matter] which results in increased expression of TNRC6C mRNA (PMID 32579111)
- [Air Pollutants results in increased abundance of [Ozone co-treated with Soot]] which results in decreased expression of TNS1 mRNA (PMID 34911549)
- [Air Pollutants results in increased abundance of Ozone] which results in increased expression of TNS1 mRNA (PMID 34911549)
- [Air Pollutants results in increased abundance of Particulate Matter] which results in increased expression of TOB2 mRNA (PMID 32579111)
- [Air Pollutants results in increased abundance of [Ozone co-treated with Soot]] which results in increased expression of TOM1L1 mRNA (PMID 34911549)
- [Air Pollutants results in increased abundance of Ozone] which results in increased expression of TOM1L1 mRNA (PMID 34911549)
- [Air Pollutants results in increased abundance of [Ozone co-treated with Soot]] which results in decreased expression of TOM1L2 mRNA (PMID 34911549)
- [Air Pollutants results in increased abundance of Particulate Matter] which results in increased expression of TOM1L2 mRNA (PMID 32579111)
- [Air Pollutants results in increased abundance of [Ozone co-treated with Soot]] which results in increased expression of TOMM40 mRNA (PMID 34911549)
- [Air Pollutants results in increased abundance of [Ozone co-treated with Soot]] which results in increased expression of TOP2A mRNA (PMID 34911549)
- [Air Pollutants results in increased abundance of Ozone] which results in increased expression of TOP2A mRNA (PMID 27106289, 34911549)
- [Air Pollutants results in increased abundance of Particulate Matter] which results in decreased expression of TOP2A mRNA (PMID 36008994, 38705039)
- [Air Pollutants results in increased abundance of [Ozone co-treated with Soot]] which results in decreased expression of TOP2B mRNA (PMID 34911549)
- [Air Pollutants results in increased abundance of [Ozone co-treated with Soot]] which results in increased expression of TOPBP1 mRNA (PMID 34911549)
- [Air Pollutants results in increased abundance of Particulate Matter] which results in increased expression of TOR3A mRNA (PMID 36008994)
- [Air Pollutants results in increased abundance of [Ozone co-treated with Soot]] which results in decreased expression of TOX2 mRNA (PMID 34911549)
- [Air Pollutants results in increased abundance of Ozone] which results in decreased expression of TOX2 mRNA (PMID 34911549)
- [Air Pollutants results in increased abundance of [Ozone co-treated with Soot]] which results in decreased expression of TOX3 mRNA (PMID 34911549)
- [Air Pollutants results in increased abundance of Ozone] which results in increased expression of TPBG mRNA (PMID 34911549)
- [Air Pollutants results in increased abundance of [Ozone co-treated with Soot]] which results in decreased expression of TPCN1 mRNA (PMID 34911549)
- [Air Pollutants results in increased abundance of Particulate Matter] which results in increased expression of TPD52L1 mRNA (PMID 32780721)
- [Air Pollutants results in increased abundance of [Ozone co-treated with Soot]] which results in increased expression of TPD52L2 mRNA (PMID 34911549)
- [Air Pollutants results in increased abundance of [Ozone co-treated with Soot]] which results in increased expression of TPM2 mRNA (PMID 34911549)
- [Air Pollutants results in increased abundance of Particulate Matter] which results in increased expression of TPM2 mRNA (PMID 32780721)
- [Air Pollutants results in increased abundance of Particulate Matter] which results in increased expression of TPM4 mRNA (PMID 32579111)
- [Air Pollutants results in increased abundance of [Ozone co-treated with Soot]] which results in increased expression of TPMT mRNA (PMID 34911549)
- [Air Pollutants results in increased abundance of Ozone] which results in increased expression of TPMT mRNA (PMID 34911549)
- [Air Pollutants results in increased abundance of Particulate Matter] which results in increased expression of TPO mRNA (PMID 20932730)
- [Air Pollutants results in increased abundance of [Ozone co-treated with Soot]] which results in decreased expression of TPPP mRNA (PMID 34911549)
- [Air Pollutants results in increased abundance of Ozone] which results in decreased expression of TPPP mRNA (PMID 27106289, 34911549)
- [Air Pollutants results in increased abundance of [Ozone co-treated with Soot]] which results in decreased expression of TPPP3 mRNA (PMID 34911549)
- [Air Pollutants results in increased abundance of Ozone] which results in decreased expression of TPRA1 mRNA (PMID 34911549)
- [Air Pollutants results in increased abundance of [Ozone co-treated with Soot]] which results in decreased expression of TPST1 mRNA (PMID 34911549)
- [Air Pollutants results in increased abundance of [Ozone co-treated with Soot]] which results in decreased expression of TPST2 mRNA (PMID 34911549)
- [Air Pollutants results in increased abundance of Particulate Matter] which results in increased expression of TPT1 mRNA (PMID 32579111)
- [Air Pollutants results in increased abundance of [Ozone co-treated with Soot]] which results in increased expression of TPX2 mRNA (PMID 34911549)
- [Air Pollutants results in increased abundance of Ozone] which results in increased expression of TPX2 mRNA (PMID 27106289, 34911549)
- [Air Pollutants results in increased abundance of Particulate Matter] which results in decreased expression of TPX2 mRNA (PMID 36008994)
- [Air Pollutants results in increased abundance of Particulate Matter] which results in increased expression of TPX2 mRNA (PMID 34356074)
- [Air Pollutants results in increased abundance of [Ozone co-treated with Soot]] which results in decreased expression of TRAF1 mRNA (PMID 34911549)
- [Air Pollutants results in increased abundance of Ozone] which results in decreased expression of TRAF1 mRNA (PMID 34911549)
- [Air Pollutants results in increased abundance of Particulate Matter] which results in increased expression of TRAF1 mRNA (PMID 36008994)
- [Air Pollutants results in increased abundance of [Ozone co-treated with Soot]] which results in decreased expression of TRAF3IP3 mRNA (PMID 34911549)
- [Air Pollutants results in increased abundance of [Ozone co-treated with Soot]] which results in increased expression of TRAF4 mRNA (PMID 34911549)
- [Air Pollutants results in increased abundance of Ozone] which results in increased expression of TRAF4 mRNA (PMID 34911549)
- [Air Pollutants results in increased abundance of Ozone] which results in decreased expression of TRAF5 mRNA (PMID 34911549)
- [Air Pollutants results in increased abundance of Particulate Matter] which results in increased expression of TRAF6 mRNA (PMID 35795853)
- [Air Pollutants results in increased abundance of Particulate Matter] which results in increased expression of TRAF6 protein (PMID 35795853)
- salvianolic acid B inhibits the reaction [[Air Pollutants results in increased abundance of Particulate Matter] which results in increased expression of TRAF6 mRNA] (PMID 35795853)
- salvianolic acid B inhibits the reaction [[Air Pollutants results in increased abundance of Particulate Matter] which results in increased expression of TRAF6 protein] (PMID 35795853)
- ST2825 inhibits the reaction [[Air Pollutants results in increased abundance of Particulate Matter] which results in increased expression of TRAF6 mRNA] (PMID 35795853)
- ST2825 inhibits the reaction [[Air Pollutants results in increased abundance of Particulate Matter] which results in increased expression of TRAF6 protein] (PMID 35795853)
- [Air Pollutants results in increased abundance of [Ozone co-treated with Soot]] which results in increased expression of TRAIP mRNA (PMID 34911549)
- [Air Pollutants results in increased abundance of Ozone] which results in increased expression of TRAIP mRNA (PMID 27106289, 34911549)
- [Air Pollutants results in increased abundance of [Ozone co-treated with Soot]] which results in decreased expression of TRAK1 mRNA (PMID 34911549)
- [Air Pollutants results in increased abundance of Ozone] which results in decreased expression of TRAK1 mRNA (PMID 34911549)
- [Air Pollutants results in increased abundance of Particulate Matter] which results in increased expression of TRAK1 mRNA (PMID 32579111)
- [Air Pollutants results in increased abundance of Soot] which results in decreased expression of TRAK1 mRNA (PMID 34911549)
- [Air Pollutants results in increased abundance of Particulate Matter] which results in increased expression of TRANK1 mRNA (PMID 32579111)
- [Air Pollutants results in increased abundance of Particulate Matter] which results in increased expression of TRAPPC9 mRNA (PMID 32579111)
- [Air Pollutants results in increased abundance of [Ozone co-treated with Soot]] which results in decreased expression of TRARG1 mRNA (PMID 34911549)
- [Air Pollutants results in increased abundance of Ozone] which results in decreased expression of TRARG1 mRNA (PMID 34911549)
- [Air Pollutants results in increased abundance of Particulate Matter] which results in decreased expression of TRAT1 mRNA (PMID 32579111)
- [Air Pollutants results in increased abundance of [Ozone co-treated with Soot]] which results in decreased expression of TRBC2 mRNA (PMID 34911549)
- [Air Pollutants results in increased abundance of Ozone] which results in decreased expression of TRBC2 mRNA (PMID 34911549)
- [Air Pollutants results in increased abundance of Ozone] which results in decreased expression of TRDN mRNA (PMID 34911549)
- [Air Pollutants results in increased abundance of [Ozone co-treated with Soot]] which results in increased expression of TREM1 mRNA (PMID 34911549)
- [Air Pollutants results in increased abundance of Ozone] which results in increased expression of TREM1 mRNA (PMID 34911549)
- [Air Pollutants results in increased abundance of Particulate Matter] which results in decreased expression of TREM1 mRNA (PMID 29883952)
- [Air Pollutants results in increased abundance of Soot] which results in increased expression of TREM1 mRNA (PMID 34911549)
- [Air Pollutants results in increased abundance of [Ozone co-treated with Soot]] which results in increased expression of TREM2 mRNA (PMID 34911549)
- [Air Pollutants results in increased abundance of Ozone] which results in increased expression of TREM2 mRNA (PMID 34911549)
- [Air Pollutants results in increased abundance of Soot] which results in increased expression of TREM3 mRNA (PMID 34911549)
- [Air Pollutants results in increased abundance of Ozone] which results in decreased expression of TREML1 mRNA (PMID 27106289, 34911549)
- [Air Pollutants results in increased abundance of Particulate Matter] which results in increased expression of TRERF1 mRNA (PMID 32579111)
- [Air Pollutants results in increased abundance of Particulate Matter] which results in decreased expression of TRF mRNA (PMID 29883952)
- [Air Pollutants results in increased abundance of Particulate Matter] which results in decreased expression of TRIB3 mRNA (PMID 32780721)
- [Air Pollutants results in increased abundance of Particulate Matter] which results in increased expression of TRIB3 mRNA (PMID 36008994)
- [Air Pollutants results in increased abundance of [Ozone co-treated with Soot]] which results in decreased expression of TRIL mRNA (PMID 34911549)
- [Air Pollutants results in increased abundance of Soot] which results in increased expression of TRIM10 mRNA (PMID 34911549)
- [Air Pollutants results in increased abundance of [Ozone co-treated with Soot]] which results in decreased expression of TRIM12A mRNA (PMID 34911549)
- [Air Pollutants results in increased abundance of Ozone] which results in decreased expression of TRIM12A mRNA (PMID 34911549)
- [Air Pollutants results in increased abundance of [Ozone co-treated with Soot]] which results in decreased expression of TRIM14 mRNA (PMID 34911549)
- [Air Pollutants results in increased abundance of [Ozone co-treated with Soot]] which results in increased expression of TRIM16 mRNA (PMID 34911549)
- [Air Pollutants results in increased abundance of [Ozone co-treated with Soot]] which results in increased expression of TRIM17 mRNA (PMID 34911549)
- [Air Pollutants results in increased abundance of Particulate Matter] which results in increased expression of TRIM21 mRNA (PMID 36008994)
- [Air Pollutants results in increased abundance of Ozone] which results in increased expression of TRIM29 mRNA (PMID 34911549)
- [Air Pollutants results in increased abundance of Particulate Matter] which results in increased expression of TRIM3 mRNA (PMID 32579111)
- [Air Pollutants results in increased abundance of [Ozone co-treated with Soot]] which results in decreased expression of TRIM30A mRNA (PMID 34911549)
- [Air Pollutants results in increased abundance of Particulate Matter] which results in increased expression of TRIM30A mRNA (PMID 36008994)
- [Air Pollutants results in increased abundance of [Ozone co-treated with Soot]] which results in decreased expression of TRIM30B mRNA (PMID 34911549)
- [Air Pollutants results in increased abundance of Soot] which results in increased expression of TRIM30B mRNA (PMID 34911549)
- [Air Pollutants results in increased abundance of Particulate Matter] which results in increased expression of TRIM30C mRNA (PMID 36008994)
- [Air Pollutants results in increased abundance of [Ozone co-treated with Soot]] which results in decreased expression of TRIM30D mRNA (PMID 34911549)
- [Air Pollutants results in increased abundance of Particulate Matter] which results in increased expression of TRIM32 mRNA (PMID 32579111)
- [Air Pollutants results in increased abundance of [Ozone co-treated with Soot]] which results in decreased expression of TRIM34A mRNA (PMID 34911549)
- [Air Pollutants results in increased abundance of Ozone] which results in decreased expression of TRIM35 mRNA (PMID 27106289)
- [Air Pollutants results in increased abundance of Particulate Matter] which results in increased expression of TRIM36 mRNA (PMID 29883952)
- [Air Pollutants results in increased abundance of Particulate Matter] which results in increased expression of TRIM41 mRNA (PMID 32579111)
- [Air Pollutants results in increased abundance of [Ozone co-treated with Soot]] which results in increased expression of TRIM46 mRNA (PMID 34911549)
- [Air Pollutants results in increased abundance of Particulate Matter] which results in increased expression of TRIM46 mRNA (PMID 32579111)
- [Air Pollutants results in increased abundance of [Ozone co-treated with Soot]] which results in decreased expression of TRIM5 mRNA (PMID 34911549)
- [Air Pollutants results in increased abundance of Ozone] which results in decreased expression of TRIM5 mRNA (PMID 34911549)
- [Air Pollutants results in increased abundance of Particulate Matter] which results in decreased expression of TRIM54 mRNA (PMID 29883952)
- [Air Pollutants results in increased abundance of Particulate Matter] which results in decreased expression of TRIM56 mRNA (PMID 29883952)
- [Air Pollutants results in increased abundance of [Ozone co-treated with Soot]] which results in increased expression of TRIM59 mRNA (PMID 34911549)
- [Air Pollutants results in increased abundance of Ozone] which results in increased expression of TRIM59 mRNA (PMID 34911549)
- [Air Pollutants results in increased abundance of Ozone] which results in decreased expression of TRIM62 mRNA (PMID 34911549)
- [Air Pollutants results in increased abundance of Ozone] which results in decreased expression of TRIM63 mRNA (PMID 34911549)
- [Air Pollutants results in increased abundance of Particulate Matter] which results in increased expression of TRIM63 mRNA (PMID 39002939)
- [Air Pollutants results in increased abundance of Ozone] which results in increased expression of TRIM67 mRNA (PMID 27106289)
- [Air Pollutants results in increased abundance of Particulate Matter] which results in increased expression of TRIO mRNA (PMID 32579111)
- [Air Pollutants results in increased abundance of [Ozone co-treated with Soot]] which results in increased expression of TRIP13 mRNA (PMID 34911549)
- [Air Pollutants results in increased abundance of Ozone] which results in increased expression of TRIP13 mRNA (PMID 24381131, 27106289, 34911549)
- [Air Pollutants results in increased abundance of Particulate Matter] which results in decreased expression of TRIP13 mRNA (PMID 36008994)
- [Air Pollutants results in increased abundance of [Ozone co-treated with Soot]] which results in increased expression of TRMT10B mRNA (PMID 34911549)
- [Air Pollutants results in increased abundance of [Ozone co-treated with Soot]] which results in increased expression of TRMT44 mRNA (PMID 34911549)
- [Air Pollutants results in increased abundance of [Ozone co-treated with Soot]] which results in increased expression of TRMT6 mRNA (PMID 34911549)
- [Air Pollutants results in increased abundance of [Ozone co-treated with Soot]] which results in increased expression of TRMT61A mRNA (PMID 34911549)
- [Air Pollutants results in increased abundance of Ozone] which results in increased expression of TRMT61A mRNA (PMID 34911549)
- [Air Pollutants results in increased abundance of Ozone] which results in decreased expression of TRNP1 mRNA (PMID 34911549)
- [Air Pollutants results in increased abundance of [Ozone co-treated with Soot]] which results in increased expression of TROAP mRNA (PMID 34911549)
- [Air Pollutants results in increased abundance of Ozone] which results in increased expression of TROAP mRNA (PMID 34911549)
- [Air Pollutants results in increased abundance of Particulate Matter] which results in decreased expression of TROAP mRNA (PMID 36008994)
- [Air Pollutants results in increased abundance of Particulate Matter] which results in decreased expression of TRP53I11 mRNA (PMID 29883952)
- [Air Pollutants results in increased abundance of Particulate Matter] which results in increased expression of TRP53I11 mRNA (PMID 32579111)
- [Air Pollutants results in increased abundance of [Ozone co-treated with Soot]] which results in decreased expression of TRP53INP1 mRNA (PMID 34911549)
- [Air Pollutants results in increased abundance of Particulate Matter] which affects the expression of TRPC1 mRNA (PMID 29883952)
- [Air Pollutants results in increased abundance of [Ozone co-treated with Soot]] which results in decreased expression of TRPC3 mRNA (PMID 34911549)
- [Air Pollutants results in increased abundance of Ozone] which results in decreased expression of TRPC3 mRNA (PMID 27106289)
- [Air Pollutants results in increased abundance of [Ozone co-treated with Soot]] which results in decreased expression of TRPC6 mRNA (PMID 34911549)
- [Air Pollutants results in increased abundance of Particulate Matter] which results in increased expression of TRPM6 mRNA (PMID 29883952)
- [Air Pollutants results in increased abundance of Soot] which results in increased expression of TRPM7 mRNA (PMID 34911549)
- [Air Pollutants results in increased abundance of [Ozone co-treated with Soot]] which results in decreased expression of TRPV2 mRNA (PMID 34911549)
- [Air Pollutants results in increased abundance of Ozone] which results in increased expression of TRPV3 mRNA (PMID 27106289)
- [Air Pollutants results in increased abundance of [Ozone co-treated with Soot]] which results in decreased expression of TRPV4 mRNA (PMID 34911549)
- [Air Pollutants results in increased abundance of Ozone] which results in decreased expression of TRPV4 mRNA (PMID 34911549)
- [Air Pollutants results in increased abundance of Particulate Matter] which results in increased expression of TRRAP mRNA (PMID 32579111)
- [Air Pollutants results in increased abundance of [Ozone co-treated with Soot]] which results in increased expression of TSC2 mRNA (PMID 34911549)
- [Air Pollutants results in increased abundance of Particulate Matter] which results in increased expression of TSC2 mRNA (PMID 32579111)
- [Air Pollutants results in increased abundance of Soot] which results in increased expression of TSC2 mRNA (PMID 34911549)
- [Air Pollutants results in increased abundance of [Ozone co-treated with Soot]] which results in decreased expression of TSC22D3 mRNA (PMID 34911549)
- [Air Pollutants results in increased abundance of Ozone] which results in decreased expression of TSC22D3 mRNA (PMID 27106289, 34911549)
- [Air Pollutants results in increased abundance of Particulate Matter] which results in increased expression of TSC22D3 mRNA (PMID 34327871)
- [Air Pollutants results in increased abundance of Soot] which results in decreased expression of TSC22D3 mRNA (PMID 34911549)
- [Air Pollutants results in increased abundance of Particulate Matter] which results in increased expression of TSEN2 mRNA (PMID 29883952)
- [Air Pollutants results in increased abundance of Soot] which results in decreased expression of TSFM mRNA (PMID 34911549)
- [Air Pollutants results in increased abundance of [Ozone co-treated with Soot]] which results in increased expression of TSGA10 mRNA (PMID 34911549)
- [Air Pollutants results in increased abundance of Ozone] which results in increased expression of TSHB mRNA (PMID 27106289)
- [Air Pollutants results in increased abundance of Ozone] which results in decreased expression of TSKU mRNA (PMID 34911549)
- [Air Pollutants results in increased abundance of [Ozone co-treated with Soot]] which results in increased expression of TSLP mRNA (PMID 34911549)
- [Air Pollutants results in increased abundance of [Ozone co-treated with Soot]] which results in increased expression of TSLP protein (PMID 34911549)
- [Air Pollutants results in increased abundance of Ozone] which results in increased expression of TSLP mRNA (PMID 34911549)
- [Air Pollutants results in increased abundance of Ozone] which results in increased expression of TSN mRNA (PMID 34911549)
- [Air Pollutants results in increased abundance of [Ozone co-treated with Soot]] which results in increased expression of TSNAXIP1 mRNA (PMID 34911549)
- [Air Pollutants results in increased abundance of [Ozone co-treated with Soot]] which results in increased expression of TSPAN11 mRNA (PMID 34911549)
- [Air Pollutants results in increased abundance of Ozone] which results in increased expression of TSPAN11 mRNA (PMID 34911549)
- [Air Pollutants results in increased abundance of [Ozone co-treated with Soot]] which results in decreased expression of TSPAN12 mRNA (PMID 34911549)
- [Air Pollutants results in increased abundance of [Ozone co-treated with Soot]] which results in decreased expression of TSPAN13 mRNA (PMID 34911549)
- [Air Pollutants results in increased abundance of Ozone] which results in decreased expression of TSPAN13 mRNA (PMID 34911549)
- [Air Pollutants results in increased abundance of Particulate Matter] which results in increased expression of TSPAN15 mRNA (PMID 32579111)
- [Air Pollutants results in increased abundance of [Ozone co-treated with Soot]] which results in decreased expression of TSPAN18 mRNA (PMID 34911549)
- [Air Pollutants results in increased abundance of Ozone] which results in decreased expression of TSPAN18 mRNA (PMID 34911549)
- [Air Pollutants results in increased abundance of Particulate Matter] which results in increased expression of TSPAN2 mRNA (PMID 32579111)
- [Air Pollutants results in increased abundance of [Ozone co-treated with Soot]] which results in decreased expression of TSPAN32 mRNA (PMID 34911549)
- [Air Pollutants results in increased abundance of [Ozone co-treated with Soot]] which results in increased expression of TSPAN4 mRNA (PMID 34911549)
- [Air Pollutants results in increased abundance of Ozone] which results in increased expression of TSPAN4 mRNA (PMID 34911549)
- [Air Pollutants results in increased abundance of [Ozone co-treated with Soot]] which results in decreased expression of TSPAN7 mRNA (PMID 34911549)
- [Air Pollutants results in increased abundance of Ozone] which results in decreased expression of TSPAN7 mRNA (PMID 34911549)
- [Air Pollutants results in increased abundance of Particulate Matter] which results in decreased expression of TSPO mRNA (PMID 29883952)
- [Air Pollutants results in increased abundance of [Ozone co-treated with Soot]] which results in decreased expression of TSPYL2 mRNA (PMID 34911549)
- [Air Pollutants results in increased abundance of Ozone] which results in decreased expression of TSPYL2 mRNA (PMID 34911549)
- [Air Pollutants results in increased abundance of [Ozone co-treated with Soot]] which results in decreased expression of TSPYL3 mRNA (PMID 34911549)
- [Air Pollutants results in increased abundance of Particulate Matter] which results in decreased expression of TSPYL4 mRNA (PMID 29883952)
- [Air Pollutants results in increased abundance of [Ozone co-treated with Soot]] which results in increased expression of TSPYL5 mRNA (PMID 34911549)
- [Air Pollutants results in increased abundance of [Ozone co-treated with Soot]] which results in increased expression of TSR1 mRNA (PMID 34911549)
- [Air Pollutants results in increased abundance of Ozone] which results in decreased expression of TSR2 mRNA (PMID 27106289)
